Curated chemical-gene interactions, Comparative Toxicogenomics Database (part 30 of 72)
Organism: Homo sapiens

- [Air Pollutants results in increased abundance of the compound] which results in increased expression of ITGB4 mRNA (PMID 37586242)
- [[Gasoline co-treated with 1-Butanol] results in increased abundance of [the compound co-treated with Polycyclic Aromatic Hydrocarbons]] which results in increased expression of ITGB4 mRNA (PMID 29432896)
- [[Gasoline co-treated with Ethanol] results in increased abundance of [the compound co-treated with Polycyclic Aromatic Hydrocarbons]] which results in increased expression of ITGB4 mRNA (PMID 29432896)
- [[Gasoline co-treated with isobutyl alcohol] results in increased abundance of [the compound co-treated with Polycyclic Aromatic Hydrocarbons]] which results in increased expression of ITGB4 mRNA (PMID 29432896)
- [Air Pollutants results in increased abundance of the compound] which results in decreased expression of ITGB5 mRNA (PMID 37586242)
- [[Gasoline co-treated with Ethanol] results in increased abundance of [the compound co-treated with Polycyclic Aromatic Hydrocarbons]] which results in decreased expression of ITGB5 mRNA (PMID 29432896)
- [[Gasoline co-treated with isobutyl alcohol] results in increased abundance of [the compound co-treated with Polycyclic Aromatic Hydrocarbons]] which results in decreased expression of ITGB5 mRNA (PMID 29432896)
- [Air Pollutants results in increased abundance of the compound] which results in decreased expression of ITGB6 mRNA (PMID 38156290)
- [Air Pollutants results in increased abundance of the compound] which results in increased expression of ITGB7 mRNA (PMID 37586242)
- [Air Pollutants results in increased abundance of the compound analog] which results in decreased expression of ITGB8 mRNA (PMID 38156290)
- [Air Pollutants results in increased abundance of the compound] which results in decreased expression of ITGB8 mRNA (PMID 38156290)
- [Air Pollutants results in increased abundance of the compound] which results in decreased expression of ITGB8-AS1 mRNA (PMID 38156290)
- [Air Pollutants results in increased abundance of the compound analog] which results in decreased expression of ITGBL1 mRNA (PMID 38156290)
- [Air Pollutants results in increased abundance of the compound] which results in decreased expression of ITGBL1 mRNA (PMID 38156290)
- [Vehicle Emissions results in increased abundance of the compound] which results in decreased expression of ITGBL1 mRNA (PMID 38156290)
- [Air Pollutants results in increased abundance of the compound] which results in decreased expression of ITM2B mRNA (PMID 37586242)
- 2-methyl-2H-pyrazole-3-carboxylic acid (2-methyl-4-o-tolylazophenyl)amide inhibits the reaction [the compound results in decreased expression of ITPA mRNA] (PMID 28655636)
- [Air Pollutants results in increased abundance of the compound] which results in decreased expression of ITPA mRNA (PMID 37586242)
- [Air Pollutants results in increased abundance of the compound] which results in decreased expression of ITPK1 mRNA (PMID 38156290)
- [Gasoline results in increased abundance of [the compound co-treated with Polycyclic Aromatic Hydrocarbons]] which results in increased expression of ITPK1-AS1 mRNA (PMID 29432896)
- [Vehicle Emissions results in increased abundance of the compound] which results in increased expression of ITPR1 mRNA (PMID 36877189)
- ITPR2 gene SNP affects the susceptibility to the compound (PMID 19590686)
- 2-methyl-2H-pyrazole-3-carboxylic acid (2-methyl-4-o-tolylazophenyl)amide inhibits the reaction [the compound results in increased expression of ITPRID2 mRNA] (PMID 28655636)
- [Vehicle Emissions results in increased abundance of the compound] which results in increased expression of ITSN1 mRNA (PMID 36877189)
- [Air Pollutants results in increased abundance of the compound] which results in decreased expression of IVL mRNA (PMID 26382838)
- [Vehicle Emissions results in increased abundance of the compound] which results in increased expression of IZUMO4 mRNA (PMID 36877189)
- [Air Pollutants results in increased abundance of the compound] which results in decreased expression of JADE1 mRNA (PMID 37586242)
- [Vehicle Emissions results in increased abundance of the compound] which results in increased expression of JADE1 mRNA (PMID 36877189)
- [Air Pollutants results in increased abundance of the compound] which results in decreased expression of JADE2 mRNA (PMID 38156290)
- 2-methyl-2H-pyrazole-3-carboxylic acid (2-methyl-4-o-tolylazophenyl)amide inhibits the reaction [the compound results in increased expression of JADE3 mRNA] (PMID 28655636)
- [Air Pollutants results in increased abundance of the compound] which results in decreased expression of JADE3 mRNA (PMID 37586242)
- Acetylcysteine inhibits the reaction [the compound results in increased expression of JAG1 mRNA] (PMID 20974985)
- TSLP protein affects the reaction [the compound results in increased expression of JAG1 mRNA] (PMID 20974985)
- [Air Pollutants results in increased abundance of the compound analog] which results in decreased expression of JAG2 mRNA (PMID 38156290)
- [Air Pollutants results in increased abundance of the compound] which results in decreased expression of JAG2 mRNA (PMID 38156290)
- [[Gasoline co-treated with 1-Butanol] results in increased abundance of [the compound co-treated with Polycyclic Aromatic Hydrocarbons]] which results in increased expression of JAG2 mRNA (PMID 29432896)
- [[Gasoline co-treated with Ethanol] results in increased abundance of [the compound co-treated with Polycyclic Aromatic Hydrocarbons]] which results in increased expression of JAG2 mRNA (PMID 29432896)
- [[Gasoline co-treated with isobutyl alcohol] results in increased abundance of [the compound co-treated with Polycyclic Aromatic Hydrocarbons]] which results in increased expression of JAG2 mRNA (PMID 29432896)
- [Gasoline results in increased abundance of [the compound co-treated with Polycyclic Aromatic Hydrocarbons]] which results in increased expression of JAG2 mRNA (PMID 29432896)
- [Vehicle Emissions results in increased abundance of the compound] which results in decreased expression of JAG2 mRNA (PMID 38156290)
- [Air Pollutants results in increased abundance of the compound] which results in decreased expression of JAGN1 mRNA (PMID 37586242)
- [Air Pollutants results in increased abundance of the compound] which results in increased expression of JAK2 mRNA (PMID 36442402)
- [Air Pollutants results in increased abundance of the compound] which results in decreased methylation of JAK3 gene (PMID 36442402)
- [Air Pollutants results in increased abundance of the compound] which results in increased expression of JAK3 mRNA (PMID 37586242)
- [[Gasoline co-treated with 1-Butanol] results in increased abundance of [the compound co-treated with Polycyclic Aromatic Hydrocarbons]] which results in increased expression of JARID2 mRNA (PMID 29432896)
- [Gasoline results in increased abundance of [the compound co-treated with Polycyclic Aromatic Hydrocarbons]] which results in increased expression of JARID2 mRNA (PMID 29432896)
- [Air Pollutants results in increased abundance of the compound] which results in increased expression of JARID2-AS1 mRNA (PMID 37586242)
- [Air Pollutants results in increased abundance of the compound] which results in increased expression of JCHAIN mRNA (PMID 37586242)
- 2-methyl-2H-pyrazole-3-carboxylic acid (2-methyl-4-o-tolylazophenyl)amide inhibits the reaction [the compound results in decreased expression of JDP2 mRNA] (PMID 28655636)
- [Air Pollutants results in increased abundance of the compound] which results in decreased expression of JDP2 mRNA (PMID 38156290)
- [Air Pollutants results in increased abundance of the compound] which results in increased expression of JHY mRNA (PMID 38156290)
- [Air Pollutants results in increased abundance of the compound] which results in decreased expression of JKAMP mRNA (PMID 37586242)
- [Air Pollutants results in increased abundance of the compound] which results in decreased expression of JMJD8 mRNA (PMID 38156290)
- [[Gasoline co-treated with Ethanol] results in increased abundance of [the compound co-treated with Polycyclic Aromatic Hydrocarbons]] which results in decreased expression of JMJD8 mRNA (PMID 29432896)
- [[Gasoline co-treated with isobutyl alcohol] results in increased abundance of [the compound co-treated with Polycyclic Aromatic Hydrocarbons]] which results in decreased expression of JMJD8 mRNA (PMID 29432896)
- [Air Pollutants results in increased abundance of the compound] which results in decreased expression of JMY mRNA (PMID 37586242)
- [Air Pollutants results in increased abundance of the compound analog] which results in decreased expression of JOSD2 mRNA (PMID 38156290)
- [Air Pollutants results in increased abundance of the compound] which results in decreased expression of JOSD2 mRNA (PMID 38156290)
- [Air Pollutants results in increased abundance of the compound analog] which results in decreased expression of JPH2 mRNA (PMID 38156290)
- [Air Pollutants results in increased abundance of the compound] which results in decreased expression of JPH2 mRNA (PMID 38156290)
- [Air Pollutants results in increased abundance of the compound] which results in decreased expression of JPT1 mRNA (PMID 38156290)
- [Air Pollutants results in increased abundance of the compound analog] which results in decreased expression of JSRP1 mRNA (PMID 38156290)
- [Air Pollutants results in increased abundance of the compound] which results in decreased expression of JSRP1 mRNA (PMID 38156290)
- [Air Pollutants results in increased abundance of the compound] which results in decreased expression of JTB mRNA (PMID 37586242)
- [Air Pollutants results in increased abundance of the compound analog] which results in increased expression of JUN mRNA (PMID 38156290)
- [Air Pollutants results in increased abundance of the compound] which results in increased expression of JUN mRNA (PMID 38156290)
- dieckol inhibits the reaction [the compound results in increased phosphorylation of JUN protein] (PMID 33164846)
- diphlorethohydroxycarmalol inhibits the reaction [the compound results in increased phosphorylation of JUN protein] (PMID 32111060)
- epigallocatechin gallate inhibits the reaction [the compound results in increased phosphorylation of JUN protein] (PMID 31252129)
- Fish Oils inhibits the reaction [[Vehicle Emissions results in increased abundance of the compound] which results in increased phosphorylation of JUN protein] (PMID 30669248)
- JUN protein affects the reaction [the compound results in increased expression of MUC5AC mRNA] (PMID 29787794)
- JUN protein affects the reaction [the compound results in increased secretion of MUC5AC protein] (PMID 29787794)
- MAP2K4 mutant form inhibits the reaction [the compound analog results in increased phosphorylation of JUN protein] (PMID 24910982)
- [MIR149 mRNA affects the susceptibility to [Air Pollutants results in increased abundance of the compound]] which results in decreased expression of JUN mRNA (PMID 34331613)
- [MIR149 mRNA affects the susceptibility to [Air Pollutants results in increased abundance of the compound]] which results in decreased expression of JUN protein (PMID 34331613)
- [TAB2 mRNA affects the susceptibility to [Air Pollutants results in increased abundance of the compound]] which results in increased expression of JUN mRNA (PMID 34331613)
- [TAB2 mRNA affects the susceptibility to [Air Pollutants results in increased abundance of the compound]] which results in increased expression of JUN protein (PMID 34331613)
- [Vehicle Emissions results in increased abundance of the compound] which results in increased phosphorylation of JUN protein (PMID 30669248)
- [Air Pollutants results in increased abundance of the compound] which results in decreased expression of JUNB mRNA (PMID 38200189)
- [Air Pollutants results in increased abundance of the compound] which results in increased expression of JUNB mRNA (PMID 37586242)
- [Air Pollutants results in increased abundance of the compound] which results in increased expression of JUND mRNA (PMID 37586242)
- [Air Pollutants results in increased abundance of the compound] which results in increased expression of JUP mRNA (PMID 37586242)
- [[Gasoline co-treated with 1-Butanol] results in increased abundance of [the compound co-treated with Polycyclic Aromatic Hydrocarbons]] which results in increased expression of JUP mRNA (PMID 29432896)
- [[Gasoline co-treated with Ethanol] results in increased abundance of [the compound co-treated with Polycyclic Aromatic Hydrocarbons]] which results in increased expression of JUP mRNA (PMID 29432896)
- [[Gasoline co-treated with isobutyl alcohol] results in increased abundance of [the compound co-treated with Polycyclic Aromatic Hydrocarbons]] which results in increased expression of JUP mRNA (PMID 29432896)
- [Gasoline results in increased abundance of [the compound co-treated with Polycyclic Aromatic Hydrocarbons]] which results in increased expression of JUP mRNA (PMID 29432896)
- [Air Pollutants results in increased abundance of the compound] which results in increased expression of KAAG1 mRNA (PMID 37586242)
- [Vehicle Emissions results in increased abundance of the compound] which results in increased expression of KANK1 mRNA (PMID 36877189)
- [Air Pollutants results in increased abundance of the compound analog] which results in decreased expression of KANK2 mRNA (PMID 38156290)
- [Air Pollutants results in increased abundance of the compound] which results in decreased expression of KANK2 mRNA (PMID 38156290)
- [Air Pollutants results in increased abundance of the compound] which results in decreased expression of KANK4 mRNA (PMID 38156290)
- [Vehicle Emissions results in increased abundance of the compound] which affects the expression of KANSL1 mRNA (PMID 36877189)
- [Air Pollutants results in increased abundance of the compound] which results in decreased expression of KAT2B mRNA (PMID 37586242)
- [[Vehicle Emissions results in increased abundance of the compound] which co-treated with Allergens] results in increased expression of KAT2B mRNA (PMID 38851342)
- [Vehicle Emissions results in increased abundance of the compound] which results in decreased expression of KAT6B mRNA (PMID 36877189)
- 2-methyl-2H-pyrazole-3-carboxylic acid (2-methyl-4-o-tolylazophenyl)amide inhibits the reaction [the compound results in increased expression of KAT7 mRNA] (PMID 28655636)
- [Vehicle Emissions results in increased abundance of the compound] which results in increased expression of KAT7 mRNA (PMID 36877189)
- [[Gasoline co-treated with isobutyl alcohol] results in increased abundance of [the compound co-treated with Polycyclic Aromatic Hydrocarbons]] which results in decreased expression of KAT8 mRNA (PMID 29432896)
- [Air Pollutants results in increased abundance of the compound] which results in decreased expression of KATNA1 mRNA (PMID 37586242)
- [Air Pollutants results in increased abundance of the compound] which results in decreased expression of KATNAL1 mRNA (PMID 37586242)
- 2-methyl-2H-pyrazole-3-carboxylic acid (2-methyl-4-o-tolylazophenyl)amide inhibits the reaction [the compound results in decreased expression of KAZN mRNA] (PMID 28655636)
- [Vehicle Emissions results in increased abundance of the compound] which results in increased expression of KAZN mRNA (PMID 36877189)
- [Air Pollutants results in increased abundance of the compound] which results in decreased expression of KBTBD3 mRNA (PMID 38156290)
- [Air Pollutants results in increased abundance of the compound] which results in decreased expression of KBTBD4 mRNA (PMID 38156290)
- [Air Pollutants results in increased abundance of the compound] which results in decreased expression of KBTBD6 mRNA (PMID 37586242, 38156290)
- [Air Pollutants results in increased abundance of the compound] which results in decreased expression of KBTBD7 mRNA (PMID 37586242, 38156290)
- [Air Pollutants results in increased abundance of the compound] which results in decreased expression of KBTBD8 mRNA (PMID 37586242)
- [Air Pollutants results in increased abundance of the compound] which results in increased expression of KCMF1 mRNA (PMID 38156290)
- [Air Pollutants results in increased abundance of the compound] which results in increased expression of KCNAB2 mRNA (PMID 37586242)
- [Air Pollutants results in increased abundance of the compound analog] which results in decreased expression of KCNB1 mRNA (PMID 38156290)
- [Air Pollutants results in increased abundance of the compound] which results in decreased expression of KCNB1 mRNA (PMID 38156290)
- [Vehicle Emissions results in increased abundance of the compound] which results in decreased expression of KCNB1 mRNA (PMID 38156290)
- [Air Pollutants results in increased abundance of the compound] which results in increased expression of KCNC3 mRNA (PMID 37586242)
- [Air Pollutants results in increased abundance of the compound] which results in increased expression of KCNE5 mRNA (PMID 38156290)
- [Air Pollutants results in increased abundance of the compound] which results in increased expression of KCNF1 mRNA (PMID 37586242)
- [Air Pollutants results in increased abundance of the compound] which results in decreased expression of KCNG2 mRNA (PMID 38156290)
- [Air Pollutants results in increased abundance of the compound analog] which results in decreased expression of KCNIP3 mRNA (PMID 38156290)
- [Air Pollutants results in increased abundance of the compound] which results in decreased expression of KCNIP3 mRNA (PMID 38156290)
- [Vehicle Emissions results in increased abundance of the compound] which results in decreased expression of KCNIP3 mRNA (PMID 38156290)
- [Air Pollutants results in increased abundance of the compound] which results in increased expression of KCNJ14 mRNA (PMID 38156290)
- [Air Pollutants results in increased abundance of the compound] which results in decreased expression of KCNJ15 mRNA (PMID 38156290)
- [Air Pollutants results in increased abundance of the compound analog] which results in decreased expression of KCNJ16 mRNA (PMID 38156290)
- [Air Pollutants results in increased abundance of the compound] which results in decreased expression of KCNJ16 mRNA (PMID 38156290)
- [Air Pollutants results in increased abundance of the compound analog] which results in decreased expression of KCNJ2 mRNA (PMID 38156290)
- [Air Pollutants results in increased abundance of the compound] which results in decreased expression of KCNJ2 mRNA (PMID 38156290)
- [[Gasoline co-treated with 1-Butanol] results in increased abundance of [the compound co-treated with Polycyclic Aromatic Hydrocarbons]] which results in decreased expression of KCNJ2 mRNA (PMID 29432896)
- [[Gasoline co-treated with Ethanol] results in increased abundance of [the compound co-treated with Polycyclic Aromatic Hydrocarbons]] which results in decreased expression of KCNJ2 mRNA (PMID 29432896)
- [Gasoline results in increased abundance of [the compound co-treated with Polycyclic Aromatic Hydrocarbons]] which results in decreased expression of KCNJ2 mRNA (PMID 29432896)
- [Vehicle Emissions results in increased abundance of the compound] which results in decreased expression of KCNJ2 mRNA (PMID 38156290)
- [Air Pollutants results in increased abundance of the compound] which affects the methylation of KCNJ8 gene (PMID 38723642)
- [Air Pollutants results in increased abundance of the compound] which results in decreased expression of KCNJ8 mRNA (PMID 37586242)
- [Air Pollutants results in increased abundance of the compound] which results in decreased expression of KCNK1 mRNA (PMID 38200189)
- [Air Pollutants results in increased abundance of the compound] which results in decreased expression of KCNK5 mRNA (PMID 38156290)
- [Air Pollutants results in increased abundance of the compound analog] which results in increased expression of KCNMA1 mRNA (PMID 38156290)
- [Air Pollutants results in increased abundance of the compound] which results in increased expression of KCNMA1 mRNA (PMID 38156290)
- [Air Pollutants results in increased abundance of the compound] which results in increased expression of KCNMB2-AS1 mRNA (PMID 37586242)
- [Air Pollutants results in increased abundance of the compound] which results in decreased expression of KCNMB4 mRNA (PMID 38156290)
- [Air Pollutants results in increased abundance of the compound analog] which results in decreased expression of KCNN4 mRNA (PMID 38156290)
- [Air Pollutants results in increased abundance of the compound] which results in decreased expression of KCNN4 mRNA (PMID 38156290)
- KCNQ1 gene SNP affects the susceptibility to [Air Pollutants results in increased abundance of the compound] (PMID 27281273)
- [Air Pollutants results in increased abundance of the compound] which affects the methylation of KCNQ1DN gene (PMID 35835166)
- [Air Pollutants results in increased abundance of the compound analog] which results in decreased expression of KCNQ1OT1 mRNA (PMID 38156290)
- [Air Pollutants results in increased abundance of the compound] which results in decreased expression of KCNQ1OT1 mRNA (PMID 38156290)
- [Air Pollutants results in increased abundance of the compound] which results in increased expression of KCNQ1OT1 mRNA (PMID 37586242)
- [Air Pollutants results in increased abundance of the compound] which results in decreased expression of KCNS3 mRNA (PMID 37586242)
- [Air Pollutants results in increased abundance of the compound analog] which results in increased expression of KCTD13 mRNA (PMID 38156290)
- [Air Pollutants results in increased abundance of the compound] which results in increased expression of KCTD13 mRNA (PMID 37586242, 38156290)
- [Air Pollutants results in increased abundance of the compound analog] which results in increased expression of KCTD15 mRNA (PMID 38156290)
- [Air Pollutants results in increased abundance of the compound] which affects the methylation of and affects the expression of KCTD15 mRNA (PMID 33212358)
- [Air Pollutants results in increased abundance of the compound] which results in increased expression of KCTD15 mRNA (PMID 38156290)
- [Air Pollutants results in increased abundance of the compound] which results in decreased expression of KCTD18 mRNA (PMID 37586242)
- [Vehicle Emissions results in increased abundance of the compound] which results in decreased expression of KCTD20 mRNA (PMID 36877189)
- [Air Pollutants results in increased abundance of the compound] which results in decreased expression of KCTD3 mRNA (PMID 37586242)
- [Air Pollutants results in increased abundance of the compound] which results in decreased expression of KCTD6 mRNA (PMID 37586242)
- [Air Pollutants results in increased abundance of the compound] which results in decreased expression of KCTD9 mRNA (PMID 37586242)
- [Air Pollutants results in increased abundance of the compound] which results in decreased expression of KDELR3 mRNA (PMID 37586242)
- [Vehicle Emissions results in increased abundance of the compound] promotes the reaction [KDM2A protein binds to TET1 protein] (PMID 31551408)
- [Air Pollutants results in increased abundance of the compound] which results in decreased expression of KDM2B mRNA (PMID 37586242)
- [Air Pollutants results in increased abundance of the compound] which results in decreased expression of KDM3B mRNA (PMID 37586242)
- [Vehicle Emissions results in increased abundance of the compound] which affects the expression of KDM5D mRNA (PMID 36877189)
- 2-methyl-2H-pyrazole-3-carboxylic acid (2-methyl-4-o-tolylazophenyl)amide inhibits the reaction [the compound results in decreased expression of KDM6A mRNA] (PMID 28655636)
- [Air Pollutants results in increased abundance of the compound] which results in increased expression of KDM6B mRNA (PMID 37586242, 38156290)
- [Air Pollutants results in increased abundance of the compound analog] which results in increased expression of KDM7A mRNA (PMID 38156290)
- [Air Pollutants results in increased abundance of the compound] which results in increased expression of KDM7A mRNA (PMID 38156290)
- [Peanut Oil results in increased abundance of the compound] which results in decreased expression of KDR protein (PMID 31026735)
- [Air Pollutants results in increased abundance of the compound] which results in decreased expression of KDSR mRNA (PMID 37586242)
- [Air Pollutants results in increased abundance of the compound] which results in decreased expression of KEAP1 mRNA (PMID 37586242)
- Resveratrol inhibits the reaction [the compound affects the expression of KEAP1 protein] (PMID 29781141)
- Sirolimus inhibits the reaction [Resveratrol inhibits the reaction [the compound affects the expression of KEAP1 protein]] (PMID 29781141)
- [Air Pollutants results in increased abundance of the compound] which results in decreased expression of KHK mRNA (PMID 38156290)
- [Air Pollutants results in increased abundance of the compound] which results in decreased expression of KIAA0232 mRNA (PMID 37586242)
- [Vehicle Emissions results in increased abundance of the compound] which results in increased expression of KIAA0586 mRNA (PMID 36877189)
- [Air Pollutants results in increased abundance of the compound] which results in decreased expression of KIAA0753 mRNA (PMID 37586242)
- [Air Pollutants results in increased abundance of the compound] which affects the methylation of KIAA0930 gene (PMID 29935799)
- [Air Pollutants results in increased abundance of the compound] which results in decreased expression of KIAA1143 mRNA (PMID 37586242)
- [Air Pollutants results in increased abundance of the compound] which results in decreased expression of KIAA1191 mRNA (PMID 37586242)
- [[Vehicle Emissions results in increased abundance of Air Pollutants] which results in increased abundance of the compound] which results in increased expression of KIAA1191 mRNA (PMID 29980036)
- [Air Pollutants results in increased abundance of the compound analog] which results in decreased expression of KIAA1217 mRNA (PMID 38156290)
- [Air Pollutants results in increased abundance of the compound] which results in decreased expression of KIAA1217 mRNA (PMID 38156290)
- [Air Pollutants results in increased abundance of the compound] which results in decreased expression of KIAA1586 mRNA (PMID 37586242)
- [Air Pollutants results in increased abundance of the compound analog] which results in increased expression of KICS2 mRNA (PMID 38156290)
- [Air Pollutants results in increased abundance of the compound] which results in decreased expression of KIF11 mRNA (PMID 37586242, 38156290)
- [Air Pollutants results in increased abundance of the compound] which results in decreased expression of KIF14 mRNA (PMID 37586242)
- [Air Pollutants results in increased abundance of the compound] which results in decreased expression of KIF15 mRNA (PMID 37586242)
- [Air Pollutants results in increased abundance of the compound] which results in decreased expression of KIF18A mRNA (PMID 37586242, 38156290)
- [Air Pollutants results in increased abundance of the compound] which results in decreased expression of KIF18B mRNA (PMID 37586242, 38156290)
- [Vehicle Emissions results in increased abundance of the compound] which results in increased expression of KIF1B mRNA (PMID 36877189)
- [Air Pollutants results in increased abundance of the compound analog] which results in decreased expression of KIF20A mRNA (PMID 38156290)
- [Air Pollutants results in increased abundance of the compound] which results in decreased expression of KIF20A mRNA (PMID 37586242, 38156290)
- [Air Pollutants results in increased abundance of the compound] which results in decreased expression of KIF23 mRNA (PMID 37586242, 38156290)
- [Air Pollutants results in increased abundance of the compound] which results in decreased expression of KIF26A-DT mRNA (PMID 38200189)
- [Air Pollutants results in increased abundance of the compound] which results in decreased expression of KIF2C mRNA (PMID 37586242)
- [Air Pollutants results in increased abundance of the compound] which results in decreased expression of KIF3A mRNA (PMID 37586242)
- [Air Pollutants results in increased abundance of the compound] which results in decreased expression of KIF3B mRNA (PMID 37586242)
- [Air Pollutants results in increased abundance of the compound] which results in decreased expression of KIF4A mRNA (PMID 37586242)
- [Air Pollutants results in increased abundance of the compound] which results in decreased expression of KIF5A mRNA (PMID 38156290)
- [Air Pollutants results in increased abundance of the compound] which results in decreased expression of KIF5B mRNA (PMID 37586242)
- [Air Pollutants results in increased abundance of the compound] which results in decreased expression of KIFAP3 mRNA (PMID 37586242)
- [Air Pollutants results in increased abundance of the compound] which results in decreased expression of KIFBP mRNA (PMID 37586242)
- [Air Pollutants results in increased abundance of the compound] which results in decreased expression of KIFC1 mRNA (PMID 38156290)
- [Air Pollutants results in increased abundance of the compound analog] which results in decreased expression of KIFC2 mRNA (PMID 38156290)
- [Air Pollutants results in increased abundance of the compound] which results in increased expression of KIFC2 mRNA (PMID 37586242)
- [Air Pollutants results in increased abundance of the compound] which affects the methylation of KIFC3 gene (PMID 35835166)
- [Vehicle Emissions results in increased abundance of the compound] which results in increased expression of KIFC3 mRNA (PMID 36877189)
- hyperoside inhibits the reaction [the compound results in increased expression of KIP1 protein] (PMID 38848825)
- [Air Pollutants results in increased abundance of the compound] which results in decreased expression of KIRREL3-AS3 mRNA (PMID 38200189)

Compound: Particulate Matter (MeSH D052638)
